Nuclear receptors LXRs, FXR, and PXR as central regulators of renal lipid, inflammation and oxidative stress
The role of nuclear receptors in the kidney in obesity and metabolic syndrome. Claudia Tovar-Palacio, et al. Genes Nutr. 2012 Oct;7(4):483-498. PMC3448033, Fig. 3

Nuclear receptors LXRs, FXR, and PXR as central regulators of renal lipid, inflammation and oxidative stress. Increase in inflammatory response, glucose concentration, and oxysterols or LXR agonist stimulate LXR and increases renin gene expression in vivo, suggesting a link between cholesterol and lipid metabolism, the renin–angiotensin–aldosterone system and blood pressure regulation. Bile acids or FXR agonist reduces the renal expression of SREBP-1, prevents the progression of proteinuria and glomerulosclerosis, the renal accumulation of triglycerides, and the increased expression of profibrotic growth factors, NADPH oxidase. In addition, FXR agonist negatively interferes with the inflammatory response by antagonizing the NFκB signaling pathway, to support its role as a modulator of inflammation. Activation of PXR in the kidney stimulates the expression of ABCA1, as well as the scavenger receptor class B type I (SR-BI), which are both involved in the exchange of cholesterol between HDL lipoproteins and cells, increasing the renal cholesterol clearance. This is important since lipid abnormalities in ESRD are characterized by reduced serum apo A-1 and HDL concentration, this in turn promotes an influx of ox-LDL in macrophages and resident cells in the artery wall and facilitates foam cell formation and atherosclerosis
